Formation of WDR5-containing histone-modifying complexes

Organism: Homo sapiens
Source: Reactome R-HSA-9772755

WDR5 is a component of six mammalian histone methyltransferase KMT2 complexes: Mixed Lineage Leukemia (MLL) 1-4, SET1A, and SET1B. All KMT2 complexes consist of a histone methyltransferase (KMT2A, KMT2B, KMT2C, KMT2D, SETD1A, or SETD1B, respectively) and the WRAD subcomplex composed of WDR5, RBBP5, ASH2L, and DPY30. The WRAD complex regulates the enzymatic activity of histone methyltransferases and enables their recruitment to chromatin. Additional transcription cofactors associate with each KMT2 histone methyltransferase complex, enabling their functional diversification. For a detailed overview, please refer to Cho et al. 2007, Song and Kingston 2008, Takahashi et al. 2011, Couture and Skiniotis 2013, van Nuland et al. 2013, Klonou et al. 2021.
The KMT2 complexes are evolutionarily conserved. While a single SET1/COMPASS complex is present in yeast, three distinct complexes are present in Drosophila: trithorax (Trx), trithorax-related (Trr), and Set1. In mammals, due to gene duplication, two Trx-like complexes (one with KMT2A and another with KMT2B as the catalytic subunit), as well as two Trr-like complexes (one with KMT2C and another with KMT2D as the catalytic subunit), and two Set1-like complexes (one with SETD1A and another with SETD1B as the catalytic subunit) are formed. For review, please refer to Rao and Dou 2015.
All KMT2 complexes methylate lysine K5 of histone H3 (K4 in mature histone H3 peptides, as the initiator methionine is removed), which is associated with transcriptional activation. Different KMT2 complexes preferentially monomethylate, dimethylate, or trimethylate H3K4, depending on the presence of accessory subunits, transcriptional co-factors, and posttranslational modifications. The catalytic activity of KMT2 complexes may differ between endogenous complexes and complexes reconstituted in vitro by mammalian proteins expressed and produced in bacterial or insect cells. The KMT2A and KMT2B complexes preferentially methylate H3K4 at a limited number of target gene promoters, while KMT2C and KMT2D complexes preferentially methylate H3K4 at a limited number of target gene enhancers. SETD1A and SETD1B complexes are responsible for the bulk of cellular H3K4 methylation and show less target specificity. For overview, please refer to Patel et al. 2009, Wang et al. 2009, Rao and Dou 2015.
In both Drosophila and vertebrates, KMT2 complexes control the expression of evolutionarily conserved Hox genes which serve as master regulators of embryonic patterning (reviewed in Soshnikova and Duboule 2009).
Germline mutations in human KMT2 complexes are the underlying cause of several chromatinopathies. Germline loss-of-function (LOF) mutations in KMT2A cause Weideman-Steiner syndrome, a rare autosomal-dominant disorder characterized by intellectual disability, developmental delay, pre- and post-natal growth delay, hypertrichosis, short stature, hypotonia, distinctive facial features, skeletal abnormalities, feeding problems and behavioral difficulties (reviewed in Castiglioni et al. 2022). Germline LOF mutations in KMT2B cause dystonia-28 (DYT28) and intellectual developmental, autosomal dominant disorder-68 (MRD68). DYT28 is an autosomal dominant neurologic disorder characterized by onset of progressive dystonia in the first decade of life (reviewed in Zech et al. 2019), while MRD68 is an autosomal dominant disorder characterized by developmental delay/intellectual disability, microcephaly, poor growth, feeding difficulties, and dysmorphic features (Cif et al. 2020). Germline LOF mutations in KMT2C cause Kleefstra syndrome-2 (KLEFS2), an autosomal dominant neurodevelopmental disorder characterized by delayed psychomotor development, variable intellectual disability, and mild dysmorphic features (reviewed in Lavery et al. 2020). Germline LOF mutations in KMT2D cause Kabuki syndrome 1, a congenital mental retardation syndrome with postnatal dwarfism, a facial dysmorphism and skeletal abnormalities (reviewed in Lavery et al. 2020). Germline LOF mutations in SETD1A cause early-onset epilepsy with or without developmental delay (EPEDD), an autosomal dominant neurologic disorder (Yu et al. 2019), and neurodevelopmental disorder with speech impairment and dysmorphic facies (NEDSID) (Kummeling et al. 2021). Germline LOF mutations in SETD1B cause intellectual developmental disorder with seizures and language delay (IDDSELD) (Roston et al. 2021).
Somatic mutations in KMT2 genes contribute to cancer development. They were first discovered in Mixed Lineage Leukemia (MLL), characterized by chromosomal translocations that involve the KMT2A gene locus on chromosome 11 (chromosomal band 11q23) and result in the expression of fusion proteins with oncogenic properties. Besides gene fusions, other types of KMT2A mutations are also present in blood cancers (most frequently in high-grade B-cell lymphoma, T-cell lymphoblastic leukemia, and acute myeloid leukemia) and solid tumors (most often reported in lung adenocarcinoma, colon adenocarcinoma, and bladder urothelial carcinoma). Somatic cancer mutations in other KMT2 genes (KMT2B, KMT2C, KMT2D, SETD1A and SETD1B) are less characterized but most frequently affect the catalytic SET domain and show different distributions between different cancer types. For review, please refer to Rao and Dou 2015, Castiglioni et al. 2022. Several anti-cancer therapeutics are being developed that affect the association of KMT2 enzymes with components of the WRAD complex, in particular WDR5 (reviewed in Vedadi et al. 2017; Siladi et al. 2022).
WDR5 is also a component of three histone acetyltransferase complexes, GCN5-ATAC, PCAF-ATAC, and MOF/KAT8-NSL. The role of WDR5 in epigenetic regulation of gene expression through histone acetylation is under investigation (reviewed in Guarnaccia and Tansey 2018).
The function of WDR5-containing histone modifying complexes is currently depicted in the following Reactome pathways: "Transcriptional regulation of granulopoiesis" (MLL1 complex), "Transcriptional regulation by RUNX1" (MLL1 complex), "Activation of anterior HOX genes in hindbrain development during early embryogenesis" (MLL3 complex and MLL4 complex), "TCF dependent signaling in response to WNT" (MLL4 complex), and "Chromatin organization" (MLL1 complex, MLL2 complex, MLL3 complex, MLL4 complex, SET1A complex, SET1B complex, GCN5-ATAC complex, PCAF-ATAC complex, and MOF/KAT8-NSL complex). Please note that there is an inconsistency in naming of MLL2 and MLL4 complexes in the literature and in Reactome pathways, as MLL2 and MLL4 have been used as synonyms for both KMT2B and KMT2D, depending on whether the numbering of MLLs referred to order of cloning or whether it referred to similarity to founding MLL1 (MLL, KMT2A) enzyme. The current UniProt standard is for MLL2 to be used as the preferred synonym of KMT2B, and for MLL4 to be used as the preferred synonym of KMT2D.
PMID: 29385767, 31924266, 32546566, 22158900, 35328068, 19556245, 34440566, 31768667, 33150406, 23470558, 32346159, 18840606, 19923920, 17500065, 31197650, 25998713, 35115608, 28160335, 23508102, 19703992

Part of: Epigenetic regulation by WDR5-containing histone modifying complexes

Steps, following the curated links (steps without a link are placed after those that make their inputs):

Reaction 1: TASP1 cleaves KMT2A
Inputs: KMT2A
Outputs: KMT2A dimer
Compartment: cytosol
Enzyme or catalyst: TASP1, threonine-type endopeptidase activity (EC 3.4.25)
TASP1 (Threonine aspartase 1), a threonine-type endopeptidase that localizes to the light membrane and cytosolic subcellular fractions, cleaves KMT2A (also known as MLL or MLL1) between an aspartate residue at position 2718 and a glycine residue at position 2719 (Hsieh, Cheng and Korsmeyer 2003; Yokoyama et al. 2002; Hsieh, Ernst et al. 2003). An additional upstream cleavage site exists, but the 2718-2719 cleavage site is preferentially used (Yokoyama et al. 2002; Hsieh, Cheng and Korsmeyer 2003; Hsieh, Ernst et al. 2003). The cleavage produces two fragments commonly known as N320 and C180, which dimerize through their FY-rich N-terminal (FYRN) and FY-rich C-terminal (FYRC) domains, respectively (Yokoyama et al. 2002; Hsieh, Ernst et al. 2003). The cleavage and dimerization are required for KMT2A's proper subnuclear localization and catalytic activity (Hsieh, Ernst et al. 2003; Hsieh, Cheng and Korsmeyer 2003; Takeda et al. 2006).
Yokoyama et al. 2002: Recombinant human KMT2A was used.
Hsieh, Ernst et al. 2003, and Hsieh, Cheng, and Korsmeyer 2003: Recombinant and endogenous human TASP1 and KMT2A proteins were used, and experiments were performed in human embryonic kidney cell line HEK293.
Takeda et al. 2006: endogenous mouse Kmt2a purified from wild type or Tasp1 null mouse embryonic fibroblasts (MEFs) was used in an in vitro methyltransferase assay; H3K4 methylation of Kmt2a-target genes was compared between wild type or Tasp1 null mouse embryonic fibroblasts (MEFs) using chromatin immunoprecipitation (ChIP).
Where:
  KMT2A dimer = complex of KMT2A(2719-3969), KMT2A(1-2718)
PMID: 12393701, 16951254, 14636557, 12482972
Leads to: step 2

Reaction 2: Cleaved KMT2A dimers translocate to the nucleus
Inputs: KMT2A dimer [cytosol]
Outputs: KMT2A dimer [nucleoplasm]
The KMT2A (also known as MLL or MLL1) dimers, produced by the cleavage of KMT2A and subsequent dimerization of two cleaved fragments, translocate to the nucleus. While cleavage and dimerization are not needed for nuclear translocation, they are required for proper subnuclear localization of KMT2A (Hsieh, Ernst et al. 2003; Hsieh, Cheng and Korsmeyer 2003).
Hsieh, Ernst et al. 2003, and Hsieh, Cheng and Korsmeyer 2003: Recombinant and endogenous human TASP1 and KMT2A proteins were used, and experiments were performed in human embryonic kidney cell line HEK293.
PMID: 14636557, 12482972
Leads to: step 5

Reaction 3: Formation of the RBBP5:ASH2L heterodimer
Inputs: ASH2L + RBBP5
Outputs: RBBP5:ASH2L
Compartment: nucleoplasm
RBBP5 and ASH2L interact and form a heterodimer (Cao et al. 2010, Li et al. 2016). RBBP5 is a WD40 family protein, whose WD40 repeat beta-propeller domain possesses a cluster of arginine residues on its surface. Based on structural studies using mouse Rbbp5, this arginine-rich WD40 repeat beta-propeller domain can directly interact with nucleic acids, thus facilitating the recruitment of KMT2 complexes to chromatin (Mittal et al. 2018).
The ASH2L subunit is important for the KMT2-mediated histone H3K4 trimethylation, and its stability depends on the interaction with WDR5 (Steward et al. 2006). The interaction between RBBP5 and ASH2L involves a cluster of acidic residues, known as the D/E box on RBBP5 and the SPRY (SPIa and ryanodine receptor) domain of ASH2L (Zhang et al. 2015). Phosphorylation of the evolutionarily conserved serine S350 in the D/E box of RBBP5 enhances its binding to the SPRY domain of ASH2L (Zhang et al. 2015). While phosphorylation of S350 has been reported in cells, the responsible kinase is unknown (Zhang et al. 2015).
Where:
  RBBP5:ASH2L = complex of ASH2L, RBBP5
PMID: 29897600, 26886794, 25593305, 16892064, 21124902
Leads to: step 4

Reaction 4: Formation of the WRAD complex
Inputs: RBBP5:ASH2L + DPY30 + WDR5
Outputs: WRAD complex
Compartment: nucleoplasm
WDR5 and DPY30 interact with the RBBP5:ASH2L heterodimer and together form the WRAD complex, which functions as a core subcomplex of all mammalian KMT2 histone methyltransferase complexes (Cho et al. 2007, Patel et al. 2011, Shinsky et al. 2015, reviewed by Ernst and Vakoc 2012). WDR5 directly interacts with RBBP5 (Odho et al. 2010), while DPY30 directly binds to ASH2L (Cho et al. 2007). RBBP5, ASH2L, and DPY30 may form a subcomplex prior to WDR5 binding (van Nuland et al. 2013). Based on stoichiometric analysis, DPY30 likely exists as a homo-oligomer in the WRAD complex (van Nuland et al. 2013).
Where:
  WRAD complex = complex of ASH2L, RBBP5, DPY30, WDR5
PMID: 20716525, 21106533, 17500065, 25561738, 22652693, 23508102
Leads to: step 18, step 17, step 14, step 5, step 10, step 21

Reaction 5: Formation of the MLL1 complex
Inputs: WRAD complex + KMT2A dimer
Outputs: MLL1 complex
Compartment: nucleoplasm
Cleaved KMT2A (also known as MLL1) dimers bind the WRAD complex, composed of WDR5, RBBP5, ASH2L and DPY30, to form the MLL1 complex. As RBBP5, KMT2A also binds the beta-propeller domain of WDR5; however, KMT2A's binding sites are opposite to RBBP5's binding site on this domain (Avdic, Zhang, Lanouette, Groulx et al. 2011). KMT2A interacts with WDR5 through the WDR5 Interaction (WIN) motif. The conformation of the WIN motif is stabilized by two intramolecular hydrogen bonds, and the arginine R3765 is critical for KMT2A's interaction with WDR5 (Karatas et al. 2010; Dou et al. 2006; Patel, Dharmarajan and Cosgrove 2008; Patel, Vought et al. 2008; Shinsky et al. 2014). The interaction of KMT2A with WDR5 is fine-tuned by the simultaneous interaction of WDR5 with histone H3 (Avdic, Zhang, Lanouette, Vornova et al. 2011).
Histone H3 lysine 4 (H3K4) methyltransferase activity of KMT2A dramatically increases upon binding to the WRAD subcomplex (Patel et al. 2009, Patel et al. 2011, Dharmarajan et al. 2012). WDR5 facilitates the presentation of lysine K5 of histone H3 (K4 of the mature H3) for methylation by MLL histone methyltransferases although WDR5 does not directly interpret the methylation state (Ruthenburg et al. 2006). An intrapeptide interaction between the WD40 beta-propeller domain and the C-terminal distal region of RBBP5 contributes to the maintenance of the compact conformation of the MLL1 complex, while a vertebrate-specific motif in the C-terminal distal region of RBBP5 facilitates nucleosome recognition and methylation by the MLL1 complex (Han et al. 2019). Binding of RBBP5 to ubiquitin conjugated to histone H2B may facilitate the association of the MLL1 complex with the nucleosomes (Xue et al. 2019). RBBP5 and ASH2L are important for repositioning of the SET domain of KMT2A to form a well-ordered active site (Southall et al. 2009). DPY30, through interacting with and regulating ASH2L, restricts the rotational dynamics of the MLL1 complex on nucleosomes, promoting productive H3K4 methylation, especially at higher methylation states (i.e. H3K4me3 and H3K4me2) (Lee et al. 2021).
KMT2A has been reported to interact with the WD40 beta-propeller domain of RBBP5 through its catalytic SET domain, and the minimal active MLL1 complex consisting of the KMT2A, WDR5 and RBBP5 heterotrimer has been indicated (Kaustov et al. 2019).
Somatic mutations in KMT2A are often observed in cancer and have been shown to affect the catalytic activity of KMT2A, dependency on the WRAD complex, and sensitivity to inhibitors that block the interaction between KMT2A and WDR5 (Weirich et al. 2017).
Where:
  MLL1 complex = complex of WRAD complex, KMT2A dimer
PMID: 31400120, 21135039, 22665483, 21106533, 16878130, 19187761, 19556245, 28182322, 20575550, 18829457, 18829459, 31544921, 24680668, 31485071, 21220120, 16829959, 34012049
Leads to: step 9, step 7, step 6
Leads on, in another pathway, to: WHSC1L1, Core MLL complex, SMYD3 methylate MeK5-histone H3 (in PKMTs methylate histone lysines); Core MLL complex, SMYD3, PRDM9 methylate Me2K5-histone H3 (in PKMTs methylate histone lysines); SETD3, SETD7, WHSC1L1, Core MLL complex methylate lysine-5 of histone H3 (in PKMTs methylate histone lysines)

Reaction 6: MEN1 binds MLL1 complex
Inputs: MLL1 complex + MEN1
Outputs: MLL1 complex:MEN1
Compartment: nucleoplasm
MEN1 (also known as Menin) associates with the MLL1 complex by binding to the N-terminal region of KMT2A (also known as MLL1 or MLL) (Yokoyama et al. 2005; Caslini et al. 2007; Grembecka et al. 2010; Huang et al. 2012). The N-terminal region of KMT2A contains two putative menin-binding motifs (MBMs) (Grembecka et al. 2010), with residues 6–25 of KMT2A being necessary and sufficient for binding to MEN1 (Huang et al. 2012: recombinant human MEN1 and KMT2A were used). Presence of MEN1-binding motif is necessary for leukemic transformation of mouse myeloid progenitor cells by human leukemia-derived KMT2A fusion proteins and induction of MLL1 target genes HOXA9 and MEIS1 (Caslini et al. 2009). Based on quantitative studies in HeLa cells, MEN1 has 4- to 5-fold-lower abundance in MLL1/MLL2 complexes than KMT2A/KMT2B, indicating that not all MLL1/2 complexes contain MEN1 (van Nuland et al. 2013).
Where:
  MLL1 complex:MEN1 = complex of MLL1 complex, MEN1
PMID: 16239140, 17671196, 22327296, 20961854, 23508102
Leads to: step 7, step 8

Reaction 7: HCFC1, HCFC2 bind the MLL1:MEN1 complex
Inputs: 2 MLL1 complex,MLL1 complex:MEN1 + 2 HCF1,HCF2
Outputs: MLL1 complex,MLL1 complex:MEN1:HCFC1,HCFC2
Compartment: nucleoplasm
Both HCFC1 (also known as Host cell factor 1 or HCF1) and HCFC2 (also known as Host cell factor 2 or HCF2) can associate with the complex of MLL1 and MEN1 (Yokoyama et al. 2004; van Nuland et al. 2013) and pull down the components of the WRAD subcomplex (Yokoyama et al. 2004). The interaction occurs by binding of HCFC1 or HCFC2 to the N-terminal cleavage fragment of KMT2A (also known as MLL1 or MLL). HCFC2 appears to be the preferential binding partner of KMT2A. It is uncertain whether HCFC1 or HCFC2, when bound to the MLL1:MEN1 complex, associate with the HOXA9 gene promoter (Yokoyama et al. 2004). There is no evidence currently that MEN1 is required for binding of HCFC1 or HCFC2 to KMT2A.
HCFC1-mediated recruitment of MLL1 is needed for H3K4 trimethylation and transcriptional activation of herpesvirus immediate early promoters at the onset of infection (Narayanan et al. 2007).
Where:
  MLL1 complex,MLL1 complex:MEN1 = any of MLL1 complex, MLL1 complex:MEN1
  HCF1,HCF2 = any of HCFC1, HCFC2
  MLL1 complex,MLL1 complex:MEN1:HCFC1,HCFC2 = any of MLL1 complex:HCFC1, MLL1 complex:HCFC2, MLL1 complex:MEN1:HCFC1, MLL1 complex:MEN1:HCFC2
  MLL1 complex:HCFC1 = complex of MLL1 complex, HCFC1
  MLL1 complex:HCFC2 = complex of MLL1 complex, HCFC2
  MLL1 complex:MEN1:HCFC1 = complex of MLL1 complex:MEN1, HCFC1
  MLL1 complex:MEN1:HCFC2 = complex of MLL1 complex:MEN1, HCFC2
PMID: 17578910, 15199122, 23508102

Reaction 8: PSIP1 binds MLL1 and MEN1
Inputs: MLL1 complex:MEN1 + PSIP1
Outputs: MLL1 complex:MEN1:PSIP1
Compartment: nucleoplasm
PSIP1 (also known as LEDGF) conjointly binds to KMT2A (also known as MLL1 or MLL) and MEN1 (menin) (Yokoyama and Cleary 2008; Huang et al. 2012). The LEDGF-binding motif (LBM) in the N-terminus of KMT2A is missing in KMT2B (Huang et al. 2012), but the interaction of PSIP1 with MEN1-bound MLL2 complexes has been reported (van Nuland et al. 2013). Based on quantitative studies in HeLa cells, all PSIP1-containing MLL1/MLL2 complexes contain MEN1, but only about 25% of MEN1-containing MLL1/MLL2 complexes contain PSIP1 (van Nuland et al. 2013). HCFC2 has been found to be co-immunoprecipitated with PSIP1, so it is possible that a portion of MLL1 complexes with MEN1 and PSIP1 also include HCFC1 or HCFC2 (van Nuland et al. 2013).
Where:
  MLL1 complex:MEN1:PSIP1 = complex of MLL1 complex:MEN1, PSIP1
PMID: 18598942, 22327296, 23508102

Reaction 9: AKAP8L binds MLL1 complex
Inputs: AKAP8L + MLL1 complex
Outputs: MLL1 complex:AKAP8L
Compartment: nucleoplasm
AKAP8L (also known as AKAP95) binds to the MLL1 complex. The interaction involves the N-terminus of AKAP8L. AKAP8L positively regulates transcription of several cellular differentiation-related genes (Jiang et al. 2013).
Where:
  MLL1 complex:AKAP8L = complex of AKAP8L, MLL1 complex
PMID: 23995757

Reaction 10: Formation of the SET1A complex
Inputs: WRAD complex + SETD1A
Outputs: SET1A complex
Compartment: nucleoplasm
SETD1A (also known as SET1A) binds the WRAD complex, consisting of WDR5, RBBP5, ASH2L and DPY30, to form the SET1A complex (Zhang et al. 2012; van Nuland et al. 2013; Alicea-Velazquez et al. 2016). WDR5 plays an important role in the optimal stimulation of SET1A methyltransferase activity by the RBBP5:ASH2L heterodimer (Zhang et al. 2012).
Where:
  SET1A complex = complex of WRAD complex, SETD1A
PMID: 27563068, 22266653, 23508102
Leads to: step 11
Leads on, in another pathway, to: WHSC1L1, Core MLL complex, SMYD3 methylate MeK5-histone H3 (in PKMTs methylate histone lysines); Core MLL complex, SMYD3, PRDM9 methylate Me2K5-histone H3 (in PKMTs methylate histone lysines); SETD3, SETD7, WHSC1L1, Core MLL complex methylate lysine-5 of histone H3 (in PKMTs methylate histone lysines)

Reaction 11: CXXC1 and WDR82 bind SET1A complex
Inputs: WDR82 + CXXC1 + SET1A complex
Outputs: SET1A complex:WDR82:CXXC1
Compartment: nucleoplasm
SET1A complex associates with CXXC1 (also known as CFP1) and WDR82 proteins, which interact with the C-terminus and the N-terminus of SETD1A, respectively (Lee et al. 2007; Lee and Skalnik 2008; Wu et al. 2008; van Nuland et al. 2013). The association of CXXC1 and the WRAD complex with the C-terminus of SETD1A increases the protein stability of SETD1A (Lee et al. 2007; Wu et al. 2008). WDR82 binds to RNA polymerase II phosphorylated on serine S5 of heptad repeats during transcription initiation and may act to recruit the SET1A complex to promoters of transcriptionally active genes (Lee and Skalnik 2008). The association of WDR82 with chromatin likely requires prior ubiquitination of histone H2B (Wu et al. 2008). WDR82 may facilitate association of CXXC1 with SETD1A but does not affect the association of SETD1A with the WRAD complex (Lee and Skalnik 2008). Based on quantitative analysis in HeLa cells, CXXC1 may bind the SET1A complex as a dimer (van Nuland et al. 2013).
Where:
  SET1A complex:WDR82:CXXC1 = complex of WDR82, CXXC1, SET1A complex
PMID: 17355966, 17998332, 18838538, 23508102
Follows, from another pathway: Expression of CXXC1 (in XBP1(S) activates chaperone genes)
Leads to: step 12, step 13

Reaction 12: HCFC1 binds SET1A complex
Inputs: SET1A complex:WDR82:CXXC1 + HCFC1
Outputs: SET1A complex:WDR82:CXXC1:HCFC1
Compartment: nucleoplasm
The SET1A complex binds to HCFC1 (also known as Host cell factor 1 or HCF-1) (Wysocka et al. 2003; Tyagi et al. 2007; Lee and Skalnik 2008). The interaction involves the N-terminal half of HCFC1 and the evolutionarily conserved HCF-1 binding motif EHNY in the C-terminal half of SETD1A (Wysocka et al. 2003), which is not present in SETD1B (Lee et al. 2007). HCFC1 may enable formation of super-complexes that involve the SET1A complex and the SIN3A histone deacetylase complex (HDAC) (Wysocka et al. 2003). HCFC1 may enable association of the SET1A complex with E2F proteins, leading to the recruitment of SET1A complexes to promoters of E2F-target genes (Tyagi et al. 2007). Antibodies against WDR82, a protein that binds to the core SET1A complex, can pull down HCFC1, so HCFC1 is shown to bind to the SET1A complex or the SET1A complex associated with CXXC1 and WDR82 (Wu et al. 2008; van Nuland et al. 2013).
Where:
  SET1A complex:WDR82:CXXC1:HCFC1 = complex of SET1A complex:WDR82:CXXC1, HCFC1
PMID: 17612494, 17998332, 18838538, 17355966, 12670868, 23508102

Reaction 13: BOD1L1 binds SET1A complex
Inputs: SET1A complex:WDR82:CXXC1 + BOD1L1
Outputs: BOD1L1:SET1A complex:WDR82:CXXC1
Compartment: nucleoplasm
SET1A complex, associated with CXXC1 (CFP1) and WDR82, binds to BOD1L1 (also known as BOD1L) (van Nuland et al. 2013). The N-terminal part of BOD1L1 contains a region with sequence homology to the yeast Shg1, a component of the yeast COMPASS complex, and this region of BOD1L1 is necessary and sufficient for the interaction with SETD1A (Higgs et al. 2018). The SET1A complex bound to BOD1L1 is recruited to stalled replication forks, likely through interaction of BOD1L1 with FANCD2, where SETD1A-catalyzed H3K4 methylation prevents deleterious fork resection (Higgs et al. 2018). In addition, H3K4 methylation by the SET1A complex, recruited to DNA double strand breaks (DSBRs) by BOD1L1, facilitates recruitment of RIF1, thus promoting non-homologous end joining (NHEJ)-mediated repair of DSBRs (Bayley et al. 2022).
Where:
  BOD1L1:SET1A complex:WDR82:CXXC1 = complex of SET1A complex:WDR82:CXXC1, BOD1L1
PMID: 35439434, 29937342, 23508102

Reaction 14: Formation of the SET1B complex
Inputs: SETD1B + WRAD complex
Outputs: SET1B complex
Compartment: nucleoplasm
SETD1B (also known as SET1B) binds the WRAD complex, consisting of WDR5, RBBP5, ASH2L and DPY30, to form the SET1B complex (Lee et al. 2007; Zhang et al. 2012; van Nuland et al. 2013; Alicea-Velazquez et al. 2016). WDR5 plays an important role in the optimal stimulation of SET1B methyltransferase activity by the RBBP5:ASH2L heterodimer (Zhang et al. 2012).
Where:
  SET1B complex = complex of SETD1B, WRAD complex
PMID: 27563068, 17355966, 22266653, 23508102
Leads to: step 15
Leads on, in another pathway, to: WHSC1L1, Core MLL complex, SMYD3 methylate MeK5-histone H3 (in PKMTs methylate histone lysines); Core MLL complex, SMYD3, PRDM9 methylate Me2K5-histone H3 (in PKMTs methylate histone lysines); SETD3, SETD7, WHSC1L1, Core MLL complex methylate lysine-5 of histone H3 (in PKMTs methylate histone lysines)

Reaction 15: CXXC1 and WDR82 bind SET1B complex
Inputs: SET1B complex + WDR82 + CXXC1
Outputs: SET1B complex:WDR82:CXXC1
Compartment: nucleoplasm
SET1B complex associates with CXXC1 (also known as CFP1) and WDR82 proteins, which interact with the C-terminus and the N-terminus of SETD1B, respectively (Lee et al. 2007; Lee and Skalnik 2008; Wu et al. 2008; van Nuland et al. 2013). The association of CXXC1 and the WRAD complex with the C-terminus of SETD1B increases the protein stability of SETD1B (Lee et al. 2007). WDR82 binds to RNA polymerase II phosphorylated on serine S5 of heptad repeats during transcription initiation and may act to recruit the SET1B complex to promoters of transcriptionally active genes (Lee and Skalnik 2008). The association of WDR82 with chromatin likely requires prior ubiquitination of histone H2B (Wu et al. 2008). SETD1A may be the preferential interaction partner of WDR82 compared with SETD1B (Wu et al. 2008). Based on quantitative analysis in HeLa cells, CXXC1 may bind the SET1B complex as a dimer (van Nuland et al. 2013).
Where:
  SET1B complex:WDR82:CXXC1 = complex of SET1B complex, WDR82, CXXC1
PMID: 17355966, 17998332, 18838538, 23508102
Follows, from another pathway: Expression of CXXC1 (in XBP1(S) activates chaperone genes)
Leads to: step 16

Reaction 16: BOD1 binds SET1B complex
Inputs: SET1B complex:WDR82:CXXC1 + BOD1
Outputs: BOD1:SET1B complex:WDR82:CXXC1
Compartment: nucleoplasm
BOD1 binds to the SET1B complex associated with CXXC1 (CFP1) and WDR82 (van Nuland et al. 2013). While BOD1 binding to the SET1B complex has been reported in the nucleus (van Nuland et al. 2013, Wang et al. 2017), it can also occur in the cytosol (Wang et al. 2017). The cytosolic complex of SET1B and BOD1 has been implicated in the regulation of fatty acid metabolism (Wang et al. 2017).
Where:
  BOD1:SET1B complex:WDR82:CXXC1 = complex of SET1B complex:WDR82:CXXC1, BOD1
PMID: 29138278, 23508102

Reaction 17: Formation of the MLL4 complex
Inputs: KMT2D + WRAD complex
Outputs: MLL4 complex
Compartment: nucleoplasm
KMT2D (also known as MLL4) binds the WRAD complex, consisting of WDR5, RBBP5, ASH2L and DPY30, to form the MLL4 complex. WDR5 plays an important role in the optimal stimulation of MLL4 methyltransferase activity by the RBBP5:ASH2L heterodimer (Zhang et al. 2012).
KMT2C and KMT2D are paralogous histone methyltransferases and mainly responsible for H3K4 mono-methylation (H3K4me1) at enhancers (Lee et al. 2013). KMT2D has a partial functional redundancy with KMT2C in cells, although the phenotypes of KMT2D and KMT2C null mice suggest that MLL4 might be the dominant counterpart (Lee et al. 2013). KMT2C/D are thought to play a role in the recruitment of the acetyltransferase CBP/p300 complex, which facilitates H3K27 acetylation and RNA polymerase II's recruitment to enhancer regions (Jin et al. 2011, Wang et al. 2016, Lai et al. 2017).
Where:
  MLL4 complex = complex of KMT2D, WRAD complex
PMID: 27698142, 24368734, 22266653, 21131905, 28398509
Leads to: step 26
Leads on, in another pathway, to: WHSC1L1, Core MLL complex, SMYD3 methylate MeK5-histone H3 (in PKMTs methylate histone lysines); Core MLL complex, SMYD3, PRDM9 methylate Me2K5-histone H3 (in PKMTs methylate histone lysines); SETD3, SETD7, WHSC1L1, Core MLL complex methylate lysine-5 of histone H3 (in PKMTs methylate histone lysines)

Reaction 18: Formation of the MLL3 complex
Inputs: KMT2C + WRAD complex
Outputs: MLL3 complex
Compartment: nucleoplasm
KMT2C (also known as MLL3) binds the WRAD complex, consisting of WDR5, RBBP5, ASH2L and DPY30, to form the MLL3 complex. WDR5 plays an important role in the optimal stimulation of MLL3 methyltransferase activity by the RBBP5:ASH2L heterodimer (Zhang et al. 2012). KMT2C can associate with the RBBP5:ASH2L heterodimer in the absence of WDR5 in vitro and form a minimal core complex required for histone mono-methyltransferase activity (Shinsky and Cosgrove 2015). The catalytic activity of this minimal core complex is reduced upon WDR5 binding (Shinsky and Cosgrove 2015). Based on cryoEM structural analysis, different orientation and contacts of KMT2C with the WRAD complex subunits in the MLL3 complex relative to those observed in the MLL1 complex may explain preferential action of this complex as a histone mono-methyltransferase and the limiting effect of WDR5 on KMT2C catalytic activity (Xue et al. 2019).
Where:
  MLL3 complex = complex of KMT2C, WRAD complex
PMID: 22266653, 26324722, 31485071
Leads to: step 27
Leads on, in another pathway, to: WHSC1L1, Core MLL complex, SMYD3 methylate MeK5-histone H3 (in PKMTs methylate histone lysines); Core MLL complex, SMYD3, PRDM9 methylate Me2K5-histone H3 (in PKMTs methylate histone lysines); SETD3, SETD7, WHSC1L1, Core MLL complex methylate lysine-5 of histone H3 (in PKMTs methylate histone lysines)

Reaction 19: TASP1 cleaves KMT2B
Inputs: KMT2B
Outputs: MLL2 dimer
Compartment: cytosol
Enzyme or catalyst: TASP1, threonine-type endopeptidase activity (EC 3.4.25)
Based on experiments performed in wild-type and Tasp1 null mouse embryonic fibroblasts (MEFs), KMT2B (also known as MLL2) undergoes TASP1 (Threonine aspartase 1)-mediated proteolysis at a cleavage site conserved between KMT2B and KMT2A (also known as MLL or MLL1) (Takeda et al. 2006). TASP1 is a threonine-type endopeptidase that localizes to the light membrane and cytosolic subcellular fractions (Hsieh, Cheng and Korsmeyer 2003). TASP1 cleaves KMT2A at two sites, of which the site between an aspartate residue at position 2718 and a glycine residue at position 2719 is preferred (Hsieh, Ernst et al. 2003, Hsieh, Cheng and Korsmeyer 2003). The KMT2B is predicted to have a single TASP1 cleavage site between aspartate residue at position 2062 and glycine residue at position 2063, corresponding to the 2718-2719 cleavage site of KMT2A (Yokoyama et al. 2002; Hsieh, Cheng and Korsmeyer 2003), and the cleavage products of KMT2B of predicted size are detectable in lysates of human embryonic kidney HEK293 cell line (Hughes et al. 2004). Based on sequence conservation between KMT2B and KMT2A, the two cleavage products of KMT2B are expected to dimerize through their FY-rich N-terminal (FYRN) and FY-rich C-terminal (FYRC) domains. The cleavage and dimerization of KMT2A are required for its proper subnuclear localization (Hsieh, Ernst et al. 2003; Hsieh, Cheng and Korsmeyer 2003) and catalytic activity (Takeda et al. 2006), and the cleavage of the mouse orthologue of KMT2B was shown to be required for it to promote cellular proliferation.
Hsieh, Ernst et al. 2003, and Hsieh, Cheng and Korsmeyer 2003: Recombinant and endogenous human TASP1 and KMT2A proteins were used, and experiments were performed in HEK293 cells.
Takeda et al. 2006: endogenous mouse Kmt2b and a recombinant non-cleavable mutant of Kmt2b were studied in wild type or Tasp1 null mouse embryonic fibroblasts (MEFs), and Tasp1 null MEFs in which recombinant Tasp1 was exogenously expressed.
Where:
  MLL2 dimer = complex of KMT2B(2-2062), KMT2B(2063-2715)
PMID: 12393701, 16951254, 14992727, 14636557, 12482972
Leads to: step 20

Reaction 20: Cleaved KMT2B dimers translocate to the nucleus
Inputs: MLL2 dimer [cytosol]
Outputs: MLL2 dimer [nucleoplasm]
The impact of TASP1-mediated cleavage on the subnuclear localization of KMT2B (also known as MLL2) has not been studied but based on protein sequence and function conservation, the effect is expected to be similar to the one observed with KMT2A (also known as MLL1 or MLL).
Leads to: step 21

Reaction 21: Formation of the MLL2 complex
Inputs: MLL2 dimer + WRAD complex
Outputs: MLL2 complex
Compartment: nucleoplasm
Cleaved KMT2B (also known as MLL2) dimers bind the WRAD complex, consisting of WDR5, RBBP5, ASH2L and DPY30, to form the MLL2 complex. WDR5 plays an important role in the optimal stimulation of MLL2 methyltransferase activity by the RBBP5:ASH2L heterodimer (Zhang et al. 2012, Jiang et al. 2013, Wei et al. 2021; Mayse et al. 2022).
MLL2 complex is responsible for H3K4 trimethylation (H3K4me3) on specific gene promotors and cis-regulatory sites (Jiang et al. 2013). These modifications play a role in regulating bivalent developmental genes and regulators involved in primordial germ cell specification during embryonic stem cell differentiation (reviewed in Klonou et al. 2021).
Where:
  MLL2 complex = complex of MLL2 dimer, WRAD complex
PMID: 35190547, 34933446, 22266653, 34440566, 23995757
Leads to: step 22, step 24
Leads on, in another pathway, to: WHSC1L1, Core MLL complex, SMYD3 methylate MeK5-histone H3 (in PKMTs methylate histone lysines); Core MLL complex, SMYD3, PRDM9 methylate Me2K5-histone H3 (in PKMTs methylate histone lysines); SETD3, SETD7, WHSC1L1, Core MLL complex methylate lysine-5 of histone H3 (in PKMTs methylate histone lysines)

Reaction 22: MEN1 binds MLL2 complex
Inputs: MLL2 complex + MEN1
Outputs: MLL2 complex:MEN1
Compartment: nucleoplasm
MEN1 (also known as Menin), a tumor suppressor protein mutated in multiple type I endocrine neoplasia, binds to the MLL2 complex. The endogenous complex of MEN1 and MLL2 was co-immunoprecipitated from human cervical carcinoma cell line HeLa and human embryonic kidney cell line HEK293 (Hughes et al. 2004; Jiang et al. 2013: recombinant human KMT2B was used for co-immunoprecipitation from HEK293 cells). The KMT2B (also known as MLL2), similar to the closely related KMT2A (also known as MLL1 or MLL), contains the menin-binding motif (MBM) at its N-terminus, spanning amino acid residues 16–35 (Huang et al. 2012). Based on quantitative studies in HeLa cells, MEN1 has 4- to 5-fold-lower abundance in MLL1/MLL2 complexes than KMT2A/KMT2B, indicating that not all MLL1/2 complexes contain menin (van Nuland et al. 2013).
Huang et al. 2012: recombinant human MEN1 and KMT2B were used.
Where:
  MLL2 complex:MEN1 = complex of MEN1, MLL2 complex
PMID: 22327296, 14992727, 23995757, 23508102
Leads to: step 23

Reaction 23: PSIP1 binds MEN1 associated with MLL2 complex
Inputs: MLL2 complex:MEN1 + PSIP1
Outputs: MLL2 complex:MEN1:PSIP1
Compartment: nucleoplasm
PSIP1 (also known as LEDGF) is co-immunoprecipitated with MEN1-bound MLL2 complexes (van Nuland et al. 2013). Although the LEDGF binding motif (LBM) that is present in KMT2A is missing in KMT2B (Huang et al. 2012), PSIP1 can directly interact with MEN1 (Huang et al. 2012). Based on quantitative studies in HeLa cells, all PSIP1-containing MLL1/MLL2 complexes contain MEN1, but only about 25% of MEN1-containing MLL1/MLL2 complexes contain PSIP1 (van Nuland et al. 2013). PSIP1 appears to be more prevalent in MLL2:MEN1 complexes than in MLL1:MEN1 complexes (van Nuland et al. 2013). HCFC2 has been found to be co-immunoprecipitated with PSIP1, so it is possible that a portion of MLL2 complexes with MEN1 and PSIP1 also include HCFC1 or HCFC2 (van Nuland et al. 2013).
Where:
  MLL2 complex:MEN1:PSIP1 = complex of MLL2 complex:MEN1, PSIP1
PMID: 22327296, 23508102

Reaction 24: AKAP8L binds MLL2 complex
Inputs: AKAP8L + MLL2 complex
Outputs: MLL2 complex:AKAP8L
Compartment: nucleoplasm
AKAP8L (also known as AKAP95) binds to the MLL2 complex and increases its histone methyltransferase activity. The interaction with the MLL2 complex involves the N-terminus of AKAP8L. AKAP8L positively regulates transcription of several cellular differentiation-related genes (Jiang et al. 2013).
Where:
  MLL2 complex:AKAP8L = complex of AKAP8L, MLL2 complex
PMID: 23995757

Reaction 25: PAXIP1 binds PAGR1
Inputs: PAGR1 + PAXIP1
Outputs: PAXIP1:PAGR1
Compartment: nucleoplasm
PAXIP1 (also known as Pax2 transactivation domain interaction protein or PTIP) forms a complex with PAGR1 (also known as PTIP-associated protein or PA1). Formation of the PAXIP1:PAGR1 complex has been shown between endogenous proteins in human embryonic kidney cell line HEK293T (Gong et al. 2009) and between endogenous proteins in mouse embryonic fibroblasts (MEFs) and mouse primary B cells (Starnes et al. 2015).
Where:
  PAXIP1:PAGR1 = complex of PAGR1, PAXIP1
PMID: 19124460, 26744420
Leads to: step 27, step 26

Reaction 26: PAXIP1:PAGR1 complex, NCOA6 and KDM6A bind MLL4 complex
Inputs: KDM6A + PAXIP1:PAGR1 + MLL4 complex + NCOA6
Outputs: MLL4-ASCOM
Compartment: nucleoplasm
The MLL4 complex (KMT2D:WRAD, where the WRAD subcomplex consists of ASH2L, DPY30, RBBP5, and WDR5) associates with several accessory proteins that act as transcriptional cofactors: the complex of PAXIP1 (also known as PTIP) and PAGR1 (also known as PA1), NCOA6 (also known as ASC-2), and KDM6A (also known as UTX) proteins. The existence of the complex of MLL4, PAXIP1, PAGR1, NCOA6 and KDM6A, named MLL4-ASCOM, was established by co-immunoprecipitation of endogenous proteins from mouse and human cells and by functional studies (Cho et al. 2007; Patel et al. 2007; van Nuland et al. 2013; reviewed in Liu and Li 2022). The complex of PAXIP1 and PAGR1 enables the recruitment of the MLL4 complex to PAX2 target genes (Patel et al. 2007). While the complex of PAXIP1 and PAGR1 seems to be an obligatory constituent of the MLL4 complex, not every complex of PAXIP1, PAGR1 and MLL4 contains NCOA6 and KDM6A (van Nuland et al. 2013).
Where:
  MLL4-ASCOM = complex of KDM6A, MLL4 complex, PAXIP1:PAGR1, NCOA6
PMID: 17500065, 17925232, 23508102, 35754824
Leads on, in another pathway, to: MLL4-ASCOM,(MLL3-ASCOM) complex is recruited to ligand- and coactivator-bound PPARG:RXRA heterodimer (in MLL4 and MLL3 complexes regulate expression of PPARG target genes in adipogenesis and hepatic steatosis)

Reaction 27: PAXIP1:PAGR1 complex, NCOA6 and KDM6A bind MLL3 complex
Inputs: KDM6A + PAXIP1:PAGR1 + MLL3 complex + NCOA6
Outputs: MLL3-ASCOM
Compartment: nucleoplasm
The MLL3 complex (KMT2C:WRAD, where the WRAD subcomplex consists of ASH2L, DPY30, RBBP5, and WDR5) associates with several accessory proteins that act as transcriptional cofactors: the complex of PAXIP1 (also known as PTIP) and PAGR1 (also known as PA1), NCOA6 (also known as ASC-2), and KDM6A (also known as UTX) proteins. The existence of the complex of MLL3, PAXIP1, PAGR1, NCOA6 and KDM6A, named MLL3-ASCOM, was established by co-immunoprecipitation of endogenous proteins from mouse and human cells and by functional studies (Cho et al. 2007; Patel et al. 2007; van Nuland et al. 2013; reviewed in Liu and Li 2022). While the complex of PAXIP1 and PAGR1 seems to be an obligatory constituent of the MLL3 complex, not every complex of PAXIP1, PAGR1 and MLL3 contains NCOA6 and KDM6A (van Nuland et al. 2013).
Where:
  MLL3-ASCOM = complex of KDM6A, PAXIP1:PAGR1, MLL3 complex, NCOA6
PMID: 17500065, 17925232, 23508102, 35754824
Leads on, in another pathway, to: MLL4-ASCOM,(MLL3-ASCOM) complex is recruited to ligand- and coactivator-bound PPARG:RXRA heterodimer (in MLL4 and MLL3 complexes regulate expression of PPARG target genes in adipogenesis and hepatic steatosis)

Reaction 28: Formation of the NSL complex
Inputs: 2 KAT8 + 2 KANSL2 + 2 KANSL3 + 2 OGT + 2 KANSL1 + PHF20, PHF20L1 + 2 MCRS1 + 2 HCFC1 + 2 WDR5
Outputs: NSL
Compartment: nucleoplasm
WDR5 is a subunit of an evolutionarily conserved lysine acetyltransferase Non-Specific-Lethal (NSL) complex together with the following proteins: KAT8 (also known as MOF) as the catalytic subunit, KANSL1-3 (also known as NSL1-3), MCRS1, HCFC1 (also known as Host cell factor 1 or HCF1), and one of the paralogous proteins: PHF20 or PHF20-like 1 (PHF20L1) (Smith et al, 2005; Cai et al, 2010; Van et al 2022). The NSL complex is responsible for the acetylation of lysine K5, K8, K12, and K16 of histone H4 (Smith et al, 2005; Cai et al, 2010; Zhao et al, 2013; Radzisheuskaya et al., 2021). The NSL complex binds to the promoters of house-keeping genes and regulates their expression (Radzisheuskaya et al., 2021), therefore in some contexts, it is essential for the viability and proliferation of human cells (Klein et al, 2016; Radzisheuskaya et al., 2021).
Where:
  PHF20, PHF20L1 = any of PHF20, PHF20L1
  NSL = any of NSL (PHF20), NSL (PHF20L1)
  NSL (PHF20) = complex of KAT8, KANSL2, KANSL3, OGT, KANSL1, HCFC1, MCRS1, WDR5, PHF20
  NSL (PHF20L1) = complex of KAT8, KANSL2, PHF20L1, KANSL3, OGT, KANSL1, HCFC1, MCRS1, WDR5
PMID: 33657400, 20018852, 27760318, 24244196, 35033534, 16227571

Reaction 29: Formation of the GCN5-ATAC complex
Inputs: TADA3 + YEATS2 + ZZZ3 + KAT2A + KAT14 + DR1 + SGF29 + TADA2A + MBIP + WDR5
Outputs: GCN5-ATAC complex
Compartment: nucleoplasm
KAT2A (also known as GCN5) histone acetyltransferase forms an evolutionarily conserved ATAC complex with the following proteins: DR1, KAT14 (also known as ATAC2 or CSRP2BP), MBIP, SGF29 (also known as STAF36 or CCDC101), TADA2A (also known as ADA2-A), TADA3 (also known as ADA3), WDR5, YEATS2 and ZZZ3 (also known as ATAC1) (Suganuma et al. 2008; Wang et al. 2008, Guelman et al. 2009). ATAC complex is involved in transcriptional regulation (Wang et al. 2008) and is essential for mammalian development (Guelman et al. 2009).
Where:
  GCN5-ATAC complex = complex of TADA3, YEATS2, ZZZ3, KAT2A, KAT14, DR1, SGF29, TADA2A, MBIP, WDR5
PMID: 18327268, 19103755, 18838386
Leads on, in another pathway, to: KAT2 complexes acetylate histone H3 (in HATs acetylate histones)

Reaction 30: Formation of the PCAF-ATAC complex
Inputs: TADA3 + YEATS2 + ZZZ3 + KAT14 + KAT2B + DR1 + SGF29 + TADA2A + MBIP + WDR5
Outputs: PCAF-ATAC complex
Compartment: nucleoplasm
KAT2B (also known as PCAF) histone acetyltransferase forms an evolutionarily conserved ATAC complex with the following proteins: DR1, KAT14 (also known as ATAC2 or CSRP2BP), MBIP, SGF29 (also known as STAF36 or CCDC101), TADA2A (also known as ADA2-A), TADA3 (also known as ADA3), WDR5, YEATS2 and ZZZ3 (also known as ATAC1) (Wang et al. 2008, Guelman et al. 2009). ATAC complex is involved in transcriptional regulation (Wang et al. 2008) and is essential for mammalian development (Guelman et al. 2009).
Where:
  PCAF-ATAC complex = complex of TADA3, YEATS2, ZZZ3, KAT14, DR1, KAT2B, SGF29, TADA2A, MBIP, WDR5
PMID: 19103755, 18838386
Leads on, in another pathway, to: KAT2 complexes acetylate histone H3 (in HATs acetylate histones)

Members (42): AKAP8L, ASH2L, BOD1, BOD1L1, CXXC1, DPY30, DR1, HCFC1, HCFC2, KANSL1, KANSL2, KANSL3, KAT14, KAT2A, KAT2B, KAT8, KDM6A, KMT2A, KMT2B, KMT2C, KMT2D, MBIP, MCRS1, MEN1, NCOA6, OGT, PAGR1, PAXIP1, PHF20, PHF20L1, PSIP1, RBBP5, SETD1A, SETD1B, SGF29, TADA2A, TADA3, TASP1, WDR5, WDR82, YEATS2, ZZZ3